MNXR144640: 1-phosphatidylinositol-4,5-bisphosphate phosphodiesterase, yeast-specific

Reaction: 100 1D-myo-inositol 1,4,5-trisphosphate (MNXM1103971) + 1,2-Diacylglycerol, yeast-specific (MNXM90149) = Phosphatidylinositol-4,5-bisphosphate (MNXM732420) + 100 H2O (WATER)
Not balanced or not checked.
Compounds:
- 1D-myo-inositol 1,4,5-trisphosphate (MNXM1103971; chebi:203600), C6H9O15P3, charge -6, SMILES O=P([O-])([O-])O[C@@H]1[C@H](O)[C@H](O)[C@@H](OP(=O)([O-])[O-])[C@H](OP(=O)([O-])[O-])[C@H]1O
- 1,2-Diacylglycerol, yeast-specific (MNXM90149; seedM:cpd15192)
- Phosphatidylinositol-4,5-bisphosphate (MNXM732420; seedM:cpd12582), C11H14O19P3*2, charge -5, SMILES [*]C(=O)OC[C@H](COP(=O)([O-])O[C@@H]1[C@H](O)[C@H](O)[C@@H](OP(=O)([O-])[O-])[C@H](OP(=O)([O-])[O-])[C@H]1O)OC([*])=O
- H2O (WATER; mnx:WATER), H2O, charge 0, SMILES [H]O[H]

The same reaction in each source database:
- ModelSEED rxn09540 (1-phosphatidylinositol-4,5-bisphosphate phosphodiesterase, yeast-specific; PI45BPP_SC): H2O + 0.01 Phosphatidylinositol-4,5-bisphosphate = Ins(1,4,5)P3 + 0.01 1,2-Diacylglycerol, yeast-specific
